E3 ubiquitin ligase: Fbxw11 (F-box and WD-40 domain protein 11)
Species: Mus musculus
Database: UbiBrowser, known E3 ligase substrates
Description: E3 family: F-box

Substrates (3):
- Ctnnb1 (catenin beta 1): PMID 22199232
- Ifnar1 (interferon (alpha and beta) receptor 1): PMID 22199232
- Nfkbia (nuclear factor of kappa light polypeptide gene enhancer in B cells inhibitor, alpha): PMID 22199232
